Reaction class: C1z-C5a:O2x-*:C2x+C6a+O1a-C2b+C6a+O5a; C2x-C2b:*-*:C1z+C2x-C5a+C2b; C2x-C2b:*-*:C2x+C8y-C2b+C8y; O2x-O1a:C1z-*:C8y-C8y
KEGG reaction class RC03084 (atom-type changes at the reaction centre, the different atoms and the matched atoms)

## Substrate-product pairs
* trans-o-Hydroxybenzylidenepyruvate / 2-Hydroxychromene-2-carboxylate
* 2-Hydroxy-2H-benzo[h]chromene-2-carboxylate / cis-4-(1'-Hydroxynaphth-2'-yl)-2-oxobut-3-enoate
* 2-Hydroxy-8-methylchromene-2-carboxylate / 2-Hydroxy-3-methylbenzalpyruvate
* 2-Carboxy-2-hydroxy-8-carboxychromene / 2-Hydroxy-3-carboxybenzalpyruvate
* 2-Hydroxy-7-hydroxymethylchromene-2-carboxylate / 2-Hydroxy-4-hydroxymethylbenzalpyruvate

## Reactions
* trans-o-Hydroxybenzylidenepyruvate <=> 2-Hydroxychromene-2-carboxylate (R05137)
* 2-Hydroxy-2H-benzo[h]chromene-2-carboxylate <=> cis-4-(1'-Hydroxynaphth-2'-yl)-2-oxobut-3-enoate (R05642)
* 2-Hydroxy-8-methylchromene-2-carboxylate <=> 2-Hydroxy-3-methylbenzalpyruvate (R06912)
* 2-Carboxy-2-hydroxy-8-carboxychromene <=> 2-Hydroxy-3-carboxybenzalpyruvate (R06922)
* 2-Hydroxy-7-hydroxymethylchromene-2-carboxylate <=> 2-Hydroxy-4-hydroxymethylbenzalpyruvate (R06933)

## Pathways
* Polycyclic aromatic hydrocarbon degradation (rn00624)
* Naphthalene degradation (rn00626)
* Metabolic pathways (rn01100)
* Microbial metabolism in diverse environments (rn01120)
* Degradation of aromatic compounds (rn01220)

## Orthologs
* 2-hydroxychromene-2-carboxylate isomerase [EC:5.99.1.4] (K14584)
